MNXR186508: reaction in the MetaNetX namespace

Reaction: 5-Hydroxyconiferaldehyde (MNXM3506) + Flavin (MNXM729101) + H2O (WATER) = Reduced flavin (MNXM728242) + O2 (MNXM735438) + (E)-coniferaldehyde (MNXM858)
Not balanced or not checked.
Compounds:
- 5-Hydroxyconiferaldehyde (MNXM3506; chebi:31134), C10H10O4, charge 0, SMILES COC1=CC(/C=C/C=O)=CC(O)=C1O
- Flavin (MNXM729101; seedM:cpd11630), C12H9N4O2*, charge 0, SMILES [*]N1C2=CC(C)=C(C)C=C2N=C2C(=O)NC(=O)N=C21
- H2O (WATER; mnx:WATER), H2O, charge 0, SMILES [H]O[H]
- Reduced flavin (MNXM728242; seedM:cpd21035), C12H11N4O2*, charge 0, SMILES [*]N1C2=CC(C)=C(C)C=C2NC2C(=O)NC(=O)N=C21
- O2 (MNXM735438; chebi:15379), O2, charge 0, SMILES O=O
- (E)-coniferaldehyde (MNXM858; chebi:16547), C10H10O3, charge 0, SMILES COC1=CC(/C=C/C=O)=CC=C1O

The same reaction in each source database:
- ModelSEED rxn45793: O2 + Ferulaldehyde + Reduced flavin = H2O + H+ + 5-Hydroxyconiferaldehyde + Flavin
